Text mining of the figure suggests these Homo sapiens genes: NFATC1, NFATC2, NFATC3, NFATC4, NFAT5, PPP3R2, PPP3CA, PPP3CB, PPP3CC, PPP3R1, PDGFB, PDGFA, PDGFC, PDGFD

Caption: The bidirectional role of RCAN1 in calcineurin/NFAT signaling pathway. The RCAN1 gene consists of seven exons (presented as E1–E7). RCAN1.1 (E1, E5–E7) and RCAN1.4 (E4, E5–E7) are the two major transcripts, which are generated by alternative promoter using and splicing. Two isoforms, RCAN1.1L (252 amino acids) and RCAN1.1S (197 amino acids), are generated from RCAN1.1 by alternative usage of two in-frame translational start codons (presented as 1st ATG and 2nd ATG). As RCAN1.1L is the dominant isoform of RCAN1.1, hence RCAN1.1 hereafter stands for RCAN1.1L. RCAN1.4, another relative abundant isoform is translated from RCAN1.4. Each isoform participates in calcineurin-NFAT signaling by regulating calcineurin-mediated NFAT dephosphorylation, while active NFAT facilitates RCAN1.4 transcription. RCAN1 plays complex roles in the regulation calcineurin-NFAT signaling in a dose-dependent manner. Low level of RCAN1 is essential for the maintenance of calcineurin-NFAT signaling while high dose of RCAN1 exerts inhibitory effect on calcineurin-NFAT signaling. However, in response to AngII, PDGF or ISO treatment, RCAN1 functions as an inhibitor of calcineurin-NFAT signaling when its level is low, but as a facilitator of calcineurin-NFAT signaling when its level is high. The arrowhead stands for positive regulation, while T-shaped end stands for inhibition. P within the red circle represents the phosphorylation form of NFAT (inactive form)
Paper: RCAN1 in cardiovascular diseases: molecular mechanisms and a potential therapeutic target. Shuai Wang, et al. Mol Med. 2020;26:118. PMC7709393, F1
Pathway figure: Bidirectional role of RCAN1 in calcineurin/NFAT signaling pathway
